Rsl1d1 (MGI:MGI:1913659)
Organism: Mus musculus
Type: Gene Ontology causal activity model

Annotated activities:
- Rsl1d1 acts causally upstream of or within regulation of protein localization [PMID 17158916]
- Rsl1d1 has protein binding; input Gnl3 [PMID 17158916]
Other statements:
- Rsl1d1 (located in nucleolus) [PMID 17158916]